Pathway: L-proline biosynthesis
Organism: Salmonella paratyphi C (strain RKS4594)

Class: Amino-acid biosynthesis

Sub-pathway: L-glutamate 5-semialdehyde from L-glutamate
Step 2 of 2: Gamma-glutamyl phosphate reductase, gene proA (SPC_0334), UniProt C0Q6U2, EC 1.2.1.41
  L-glutamate 5-semialdehyde + phosphate + NADP(+) = L-glutamyl 5-phosphate + NADPH + H(+) [RHEA:19541]
  Location: Cytoplasm
  Function: Catalyzes the NADPH-dependent reduction of L-glutamate 5-phosphate into L-glutamate 5-semialdehyde and phosphate. The product spontaneously undergoes cyclization to form 1-pyrroline-5-carboxylate.
  Evidence for the pathway: by sequence model
